MNXR168255: reaction in the MetaNetX namespace

Reaction: a 1,2-diacyl-sn-glycero-3-phosphoethanolamine + a 1,2-diacyl-sn-glycero-3-phospho-(1'-sn-glycerol) = ethanolamine + a cardiolipin
Mass and charge balanced.

The same reaction in each source database:
- Rhea 42972: a 1,2-diacyl-sn-glycero-3-phospho-(1'-sn-glycerol) + a 1,2-diacyl-sn-glycero-3-phosphoethanolamine = a cardiolipin + ethanolamine
